L-leucine degradation in Mycobacterium tuberculosis (strain ATCC 25618 / H37Rv)

Class: Amino-acid degradation

Member: Biotin-dependent 3-methylcrotonyl-coenzyme A carboxylase alpha1 subunit, gene accA1 (Rv2501c), UniProt P9WPQ3, EC 6.3.4.14
  N(6)-biotinyl-L-lysyl-[protein] + hydrogencarbonate + ATP => N(6)-carboxybiotinyl-L-lysyl-[protein] + ADP + phosphate + H(+) [RHEA:13501] PMID:25695631
  Cofactors: Mg(2+), Mn(2+), biotin
  Evidence for the pathway: experimental (PMID:25695631)
Member: Biotin-dependent 3-methylcrotonyl-coenzyme A carboxylase beta1 subunit, gene accD1 (Rv2502c), UniProt I6YDK7, EC 2.1.3.-
  3-methylbut-2-enoyl-CoA + N(6)-carboxybiotinyl-L-lysyl-[protein] => 3-methyl-(2E)-glutaconyl-CoA + N(6)-biotinyl-L-lysyl-[protein] [RHEA:13025] PMID:25695631
  Evidence for the pathway: experimental (PMID:25695631)
